Organism: Homo sapiens
Source: miRTarBase
Content: experimentally tested microRNA to target interactions; genes are those of the organism named

Repressed targets with strong evidence (2):
- RAD51 (RAD51 recombinase): Luciferase reporter assay, Western blotting, qRT-PCR, in vitro cullelar assays, GFP reporter assay (site UCUGCCUACAGGCUCCCACUUUU); PMID 37460775
- XRCC3 (X-ray repair cross complementing 3): Luciferase reporter assay, Western blotting, qRT-PCR, in vitro cullelar assays, GFP reporter assay (site UCCAGGGCAGCGGCUCCACUUUC); PMID 37460775

Weak evidence from HITS-CLIP, PMID 19536157 (2):
DHCR24, PEA15

Weak evidence from HITS-CLIP, PMID 23313552 (10):
CPS1, MYPN, FOLR1, PURB, JARID2, MKI67, THEM4, MINK1, PJVK, METTL21A

Weak evidence from HITS-CLIP, PMID 23706177 (1):
- GJD3 (gap junction protein delta 3)

Weak evidence from HITS-CLIP, PMID 23824327 (15):
BRI3BP, CBX8, CDIN1, FAXC, HYCC2, KCNE4, KIAA0232, LIAS, OSTM1, PAK6, PLEKHH1, RRP36, SOWAHA, SYT17, USP32

Weak evidence from HITS-CLIP, PMID 24906430 (1):
PRKCB

Weak evidence from PAR-CLIP, HITS-CLIP, PMID 21572407 (2):
CERCAM, USP48

Weak evidence from PAR-CLIP, PMID 20371350 (33):
- IGFBP5 (insulin like growth factor binding protein 5)
- RPL17-C18orf32 (RPL17-C18orf32 readthrough)
- SNAP47 (synaptosome associated protein 47)
- CKAP2 (cytoskeleton associated protein 2)
- C18orf32 (chromosome 18 open reading frame 32)
- YTHDF3 (YTH N6-methyladenosine RNA binding protein F3)
- F2R (coagulation factor II thrombin receptor)
- ZBTB37 (zinc finger and BTB domain containing 37)
- RRAS2 (RAS related 2)
- RUNX3 (RUNX family transcription factor 3)
- NKIRAS1 (NFKB inhibitor interacting Ras like 1)
- MIMS1 (mitochondrial inner membrane structural 1)
- CAV1 (caveolin 1)
- ITGB1 (integrin subunit beta 1)
- KCNB1 (potassium voltage-gated channel subfamily B member 1)
- EIF4A2 (eukaryotic translation initiation factor 4A2)
- CCDC71L (coiled-coil domain containing 71 like)
- LIMA1 (LIM domain and actin binding 1)
- CRK (CRK proto-oncogene, adaptor protein)
- TXNIP (thioredoxin interacting protein)
- RBM12B (RNA binding motif protein 12B)
- HAUS8 (HAUS augmin like complex subunit 8)
- RPRD2 (regulation of nuclear pre-mRNA domain containing 2)
- PLAGL2 (PLAG1 like zinc finger 2)
- CEP43 (centrosomal protein 43)
- DSPP (dentin sialophosphoprotein)
- LRPAP1 (LDL receptor related protein associated protein 1)
- GPR137B (G protein-coupled receptor 137B)
- PPP2R2A (protein phosphatase 2 regulatory subunit Balpha)
- HMGB2 (high mobility group box 2)
- KLHL15 (kelch like family member 15)
- LRP12 (LDL receptor related protein 12)
- OTUD4 (OTU deubiquitinase 4)

Weak evidence from PAR-CLIP, PMID 21572407 (58):
- FOXJ3 (forkhead box J3)
- PLS1 (plastin 1)
- SIK1 (salt inducible kinase 1)
- RPS6KA5 (ribosomal protein S6 kinase A5)
- GLO1 (glyoxalase I)
- RUFY2 (RUN and FYVE domain containing 2)
- FOXC1 (forkhead box C1)
- PVR (PVR cell adhesion molecule)
- F2RL3 (F2R like thrombin or trypsin receptor 3)
- TMEM200C (transmembrane protein 200C)
- CBX1 (chromobox 1)
- RPF2 (ribosome production factor 2 homolog)
- ATXN1 (ataxin 1)
- YWHAZ (tyrosine 3-monooxygenase/tryptophan 5-monooxygenase activation protein zeta)
- CLIC4 (CLIC family member 4)
- SAMD8 (sterile alpha motif domain containing 8)
- RAP2C (RAP2C, member of RAS oncogene family)
- EFCAB14 (EF-hand calcium binding domain 14)
- FJX1 (four-jointed box kinase 1)
- ULK1 (unc-51 like autophagy activating kinase 1)
- RHOC (ras homolog family member C)
- EGLN3 (egl-9 family hypoxia inducible factor 3)
- XIAP (X-linked inhibitor of apoptosis)
- SCD (stearoyl-CoA desaturase)
- C19orf47 (chromosome 19 open reading frame 47)
- FRS2 (fibroblast growth factor receptor substrate 2)
- FOXJ2 (forkhead box J2)
- RLIM (ring finger protein, LIM domain interacting)
- PHAF1 (phagophore assembly factor 1)
- DYRK2 (dual specificity tyrosine phosphorylation regulated kinase 2)
- SLC5A3 (solute carrier family 5 member 3)
- DNAJC28 (DnaJ heat shock protein family (Hsp40) member C28)
- PRUNE2 (prune homolog 2 with BCH domain)
- ZNF805 (zinc finger protein 805)
- PTPDC1 (protein tyrosine phosphatase domain containing 1)
- TNKS2 (tankyrase 2)
- LUZP2 (leucine zipper protein 2)
- FMNL2 (formin like 2)
- TNFRSF21 (TNF receptor superfamily member 21)
- RRN3 (RNA polymerase I transcription factor RRN3)
- ZBTB18 (zinc finger and BTB domain containing 18)
- SAMD12 (sterile alpha motif domain containing 12)
- PLRG1 (pleiotropic regulator 1)
- EPHA4 (EPH receptor A4)
- LEPROT (leptin receptor overlapping transcript)
- RGMB (repulsive guidance molecule BMP co-receptor b)
- ARSJ (arylsulfatase family member J)
- ISOC1 (isochorismatase domain containing 1)
- SLC25A46 (solute carrier family 25 member 46)
- ENPP5 (ectonucleotide pyrophosphatase/phosphodiesterase family member 5)
- MED17 (mediator complex subunit 17)
- SH3GLB1 (SH3 domain containing GRB2 like, endophilin B1)
- GDF11 (growth differentiation factor 11)
- TPRG1L (tumor protein p63 regulated 1 like)
- TRAPPC2 (trafficking protein particle complex subunit 2)
- H2BC5 (H2B clustered histone 5)
- MAPK1 (mitogen-activated protein kinase 1)
- UBXN2A (UBX domain protein 2A)

Weak evidence from PAR-CLIP, PMID 22012620 (17):
- ZNF93 (zinc finger protein 93)
- XIRP2 (xin actin binding repeat containing 2)
- SERF1B (small EDRK-rich factor 1B)
- U2SURP (U2 snRNP associated SURP domain containing)
- ZNF264 (zinc finger protein 264)
- RNASEH1 (ribonuclease H1)
- CAPRIN2 (caprin family member 2)
- EIF4H (eukaryotic translation initiation factor 4H)
- KMT5B (lysine methyltransferase 5B)
- KCNN1 (potassium calcium-activated channel subfamily N member 1)
- CLEC12B (C-type lectin domain family 12 member B)
- TPD52L3 (TPD52 like 3)
- TGFBR2 (transforming growth factor beta receptor 2)
- TBL1XR1 (TBL1X/Y related 1)
- ELAVL2 (ELAV like RNA binding protein 2)
- SERF1A (small EDRK-rich factor 1A)
- MTPAP (mitochondrial poly(A) polymerase)

Weak evidence from PAR-CLIP, PMID 22100165 (11):
LLPH, MAPT, NPNT, NRIP3, SREK1IP1, SSU72, TBC1D12, TMEM9B, TP53INP1, TSR1, WNK3

Weak evidence from PAR-CLIP, PMID 22291592 (1):
FEM1C

Weak evidence from PAR-CLIP, PMID 23446348 (40):
NAGK KIF23 NIPA1 ACVR1B EPS15L1 BNIP2 CEP97 SP4 AMD1 ANKRD52 KLHL36 EIF5 LZIC REST MARCHF6 NACC2 H4C8 SEPTIN2 SPRED1 H2BC7 PCBP2 FZD9 COX19 BTF3L4 SRSF2
DENND11 ACTR2 C9orf40 FOXK2 PFKP TMEM242 BTG3 ZNF780A NARS1 CENPQ DNTTIP2 RAB11FIP1 GINS4 TUBB2A NIBAN1

Weak evidence from PAR-CLIP, PMID 23592263 (76):
- EMSY (EMSY transcriptional repressor, BRCA2 interacting)
- TFAM (transcription factor A, mitochondrial)
- CCDC77 (coiled-coil domain containing 77)
- HHIPL1 (HHIP like 1)
- XRCC6 (X-ray repair cross complementing 6)
- NCOA3 (nuclear receptor coactivator 3)
- NIN (ninein)
- F3 (coagulation factor III, tissue factor)
- MIDN (midnolin)
- ADAR (adenosine deaminase RNA specific)
- PRR14L (proline rich 14 like)
- NSUN4 (NOP2/Sun RNA methyltransferase 4)
- CNOT6L (CCR4-NOT transcription complex subunit 6 like)
- SMIM13 (small integral membrane protein 13)
- TMEM64 (transmembrane protein 64)
- MRI1 (methylthioribose-1-phosphate isomerase 1)
- TRIP10 (thyroid hormone receptor interactor 10)
- RAP1GDS1 (Rap1 GTPase-GDP dissociation stimulator 1)
- SNAPIN (SNAP associated protein)
- AP1S1 (adaptor related protein complex 1 subunit sigma 1)
- MYLIP (myosin regulatory light chain interacting protein)
- RRM2 (ribonucleotide reductase regulatory subunit M2)
- KIAA0513 (KIAA0513)
- PGM2L1 (phosphoglucomutase 2 like 1)
- B2M (beta-2-microglobulin)
- ZFYVE26 (zinc finger FYVE-type containing 26)
- ZNFX1 (zinc finger NFX1-type containing 1)
- TSC22D3 (TSC22 domain family member 3)
- PHF19 (PHD finger protein 19)
- CHSY1 (chondroitin sulfate synthase 1)
- PTP4A1 (protein tyrosine phosphatase 4A1)
- NETO2 (neuropilin and tolloid like 2)
- TSC22D2 (TSC22 domain family member 2)
- PXK (PX domain containing serine/threonine kinase like)
- JOSD1 (Josephin domain containing 1)
- ATXN7L3B (ataxin 7 like 3B)
- HBP1 (HMG-box transcription factor 1)
- BCL2L11 (BCL2 like 11)
- ANKH (ANKH inorganic pyrophosphate transport regulator)
- ZBTB33 (zinc finger and BTB domain containing 33)
- CCND1 (cyclin D1)
- ZFYVE9 (zinc finger FYVE-type containing 9)
- CTNND1 (catenin delta 1)
- ZFYVE21 (zinc finger FYVE-type containing 21)
- KLF6 (KLF transcription factor 6)
- CAPN15 (calpain 15)
- BZW1 (basic leucine zipper and W2 domains 1)
- TPM4 (tropomyosin 4)
- RAB5B (RAB5B, member RAS oncogene family)
- MKNK2 (MAPK interacting serine/threonine kinase 2)
- ANKRD33B (ankyrin repeat domain 33B)
- KIAA2013 (KIAA2013)
- CITED2 (Cbp/p300 interacting transactivator with ED-rich tail 2)
- POFUT3 (protein O-fucosyltransferase 3)
- TNRC6A (trinucleotide repeat containing adaptor 6A)
- SEMA7A (semaphorin 7A (JohnMiltonHagen blood group))
- NFAT5 (nuclear factor of activated T cells 5)
- MEX3A (mex-3 RNA binding family member A)
- BTG2 (BTG anti-proliferation factor 2)
- CCDC86 (coiled-coil domain containing 86)
- UGCG (UDP-glucose ceramide glucosyltransferase)
- KRT10 (keratin 10)
- AKAP11 (A-kinase anchoring protein 11)
- KDM5B (lysine demethylase 5B)
- SGPL1 (sphingosine-1-phosphate lyase 1)
- DUSP2 (dual specificity phosphatase 2)
- ERGIC2 (ERGIC and golgi 2)
- SLC22A23 (solute carrier family 22 member 23)
- EIF5AL1 (eukaryotic translation initiation factor 5A like 1)
- ATL3 (atlastin GTPase 3)
- COIL (coilin)
- FBXL5 (F-box and leucine rich repeat protein 5)
- TBC1D28 (TBC1 domain family member 28)
- AKR7A2 (aldo-keto reductase family 7 member A2)
- NPAT (nuclear protein, coactivator of histone transcription)
- HSPA8 (heat shock protein family A (Hsp70) member 8)

Weak evidence from PAR-CLIP, PMID 24398324 (7):
GATA6, GIGYF1, KIAA1191, MAPRE3, PTPN4, TMBIM6, TMEM127

Weak evidence from PAR-CLIP, PMID 26701625 (9):
- PIP4K2C (phosphatidylinositol-5-phosphate 4-kinase type 2 gamma)
- TRIM67 (tripartite motif containing 67)
- SLC7A5 (solute carrier family 7 member 5)
- TUBB (tubulin beta class I)
- HMGA2 (high mobility group AT-hook 2)
- SREBF1 (sterol regulatory element binding transcription factor 1)
- PXN (paxillin)
- PPP1R18 (protein phosphatase 1 regulatory subunit 18)
- KMT2D (lysine methyltransferase 2D)

Weak evidence from PAR-CLIP, PMID 27292025 (3):
- NR3C1 (nuclear receptor subfamily 3 group C member 1)
- PMAIP1 (phorbol-12-myristate-13-acetate-induced protein 1)
- SESN1 (sestrin 1)

microRNA: hsa-miR-4796-3p
